Ortholog: myosin regulatory light chain 10
KEGG ortholog K12756
Symbol: MYL10

Pathways:
- Focal adhesion (map04510)
- Adherens junction (map04520)
- Leukocyte transendothelial migration (map04670)
- Regulation of actin cytoskeleton (map04810)
- Motor proteins (map04814)
- Shigellosis (map05131)
- Salmonella infection (map05132)

Functional classification:
- KEGG Orthology (KO) > Brite Hierarchies > Protein families: signaling and cellular processes > Cytoskeleton proteins
- Cytoskeleton proteins > Eukaryotic cytoskeleton proteins > Actin filaments / Microfilaments > Actin-binding proteins > Myosins

Genes in model organisms:
- Homo sapiens (human): MYL10
- Mus musculus (house mouse): Myl10
- Rattus norvegicus (rat): Myl10
- Danio rerio (zebrafish): myl10

References:
- Oltz EM et al. A novel regulatory myosin light chain gene distinguishes pre-B cell subsets and is IL-7 inducible. EMBO J 11:2759-67 (1992) PMID:1628631
